Paired homeobox
Organism: Homo sapiens
Source: UniProt family, family

Members (44):
ALX1, ALX3, ALX4, ARGFX, ARX, CRX, DMBX1, DPRX, DRGX, DUX1, DUX3, DUX4, DUX5, DUXA, DUXB, GSC, GSC2, LEUTX, MIXL1, OTP, OTX1, OTX2, PAX3, PAX4, PAX6, PAX7, PHOX2A, PHOX2B, PITX1, PITX2, PITX3, PROP1, PRRX1, PRRX2, RAX, SEBOX, SHOX, SHOX2, TPRX1, TPRX2, TPRXL, UNCX, VSX1, VSX2